2-C-methyl-D-erythritol 2,4-cyclodiphosphate synthase (gene ISPF, UniProt Q18CD3, HMDBP12231); also called MECDP-synthase, MECPP-synthase, MECPS

Organism: Clostridioides difficile 630
EC: 4.6.1.12
Specific function: Involved in the biosynthesis of isopentenyl diphosphate (IPP) and dimethylallyl diphosphate (DMAPP), two major building blocks of isoprenoid compounds. Catalyzes the conversion of 4-diphosphocytidyl-2-C-methyl-D-erythritol 2-phosphate (CDP-ME2P) to 2-C-methyl-D-erythritol 2,4-cyclodiphosphate (ME-CPP) with a corresponding release of cytidine 5-monophosphate (CMP).
Domains: YgbB (PF02542)

Associated metabolites
2-C-Methyl-D-erythritol

Pathways
Biosynthesis of secondary metabolites (map01110); isopentenyl diphosphate biosynthesis via DXP pathway; Terpenoid backbone biosynthesis (map00900)

Gene Ontology
Biological process: terpenoid biosynthetic process; isopentenyl diphosphate biosynthetic process, methylerythritol 4-phosphate pathway
Molecular function: metal ion binding; 2-C-methyl-D-erythritol 2,4-cyclodiphosphate synthase activity

References
PMID 16804543